nemadectin
Homo sapiens, Comparative Toxicogenomics Database, MeSH C056041

Nemadectin results in decreased expression of mRNA:
- ABCB1 (PMID 20487225)

Nemadectin results in decreased expression of protein:
- ABCB1 (PMID 20487225)
